SEF1 regulon (part 3 of 5)
Candida albicans SC5314, YEASTRACT+

Systematic name: CR_02190C_A
Product: Sef1p
Targets: 5720 genes: 47 with DNA binding evidence, 5720 with expression evidence, 47 with both
Sign: positive means that the factor raises the gene's expression

MDH1-1, MDL1, MDL2, MED14, MED15, MED16, MED18, MED3, MET4, MFG1, MIT1, MKK2, MLC1, MLP1, MNN10, MNN11, MNN12, MNN13, MNN23, MNN24, MNN4, MNN9, MNS1, MNT1, MNT2,
MNT3, MON2, MP65, MPS1, MRE11, MRP8, MRR1, MRS4, MRV8, MSB1, MSB2, MSH6, MSN4, MSS11, MSS4, MTM1, MUP1, MYO1, MYO2, NAG4, NAG6, NAT4, NBP35, NCB2, NCE102,
NCP1, NDT80, NGG1, NGT1, NHP6A, NHX1, NIF3, NIP1, NIT2, NMD5, NOP15, NOT5, NPL6, NPR2, NPT1, NRM1, NRP1, NSP1, NTH1, NUP188, NUP49, NUP82, NUP85, OAC1, OBPALPHA,
OFI1, OPT6, OST1, PAD1, PAM17, PAN1, PAN3, PAP1, PBP2, PBS2, PCK1, PCL1, PCL2, PCL7, PDC11, PDC12, PDI1, PDK2, PDR16, PDR17, PDR6, PEP1, PEP12, PEP3, PEP8,
PFK26, PGA1, PGA10, PGA18, PGA23, PGA33, PGA34, PGA38, PGA4, PGA42, PGA43, PGA48, PGA49, PGA52, PGA54, PGA55, PGA56, PGA57, PGA59, PGA6, PGA63, PGA7, PHM5, PHM7, PHO15,
PHO23, PHO4, PHO86, PHO87, PHO88, PHO89, PHO91, PHR1, PHR2, PIL1, PIN3, PIR1, PKH3, PLB3, PLB5, PLC2, PLD1, PMA1, PMC1, PMM1, PMT1, PMT2, PMT4, PMT5, POL5,
POL93, POM152, POT1, POX1-3, PPG1, PPS1, PRB1, PRK1, PRP3, PRP39, PST1, PST3, PTC6, PTC8, PTP1, PUT1, PUT2, PUT4, PXP2, RAC1, RAM2, RAP1, RAS1, RAS2, RAV2,
RAX2, RBE1, RBF1, RBR3, RBT1, RBT4, RBT5, RCH1, RCT1, RCY1, RDI1, RDN18, RDN25, REG1, RET2, REV3, RFG1, RFX2, RGD1, RGS2, RGT1, RHD3, RHO1, RHO3, RIB1,
RIB3, RIB4, RIB5, RIC1, RIM101, RIM20, RIM9, RIT1, RIX7, RKI1, RLM1, RMP1, RMS1, RNA1, RNH1, RNH35, RNR1, RNR21, ROB1, ROM2, RPA34, RPC10, RPD3, RPL27A, RPL29,
RPL42, RPL82, RPO21, RPP1, RPP1A, RPS21, RRD1, RRNS, RSR1, RTA2, RTA3, RTA4, RTF1, RTG1, RTS1, RVB2, RVS162, SAC1, SAC3, SAC6, SAL6, SAM51, SAP10, SAP5, SAP6,
SAP8, SAP9, SAP99, SAR1, SBP1, SCH9, SCW11, SDC1, SEC1, SEC14, SEC15, SEC18, SEC2, SEC20, SEC21, SEC22, SEC23, SEC24, SEC26, SEC27, SEC3, SEC34, SEC61, SEC62, SEC7,
SEC72, SEC8, SEC9, SEF1, SEF2, SEH1, SEO1, SEP7, SFC1, SFH5, SFL2, SFU1, SGE1, SGO1, SHA3, SHE3, SHE9, SIN3, SIP5, SIR2, SIT1, SIZ1, SKI3, SKN1, SKN2,
SKO1, SLA2, KER1, SLN1, SLY41, SMD3, SMF12, SMP3, SNF1, SNF2, SNF4, SNF5, SNF7, SNG3, SNG4, SNL1, SNM1, SOD3, SOD4, SOD5, SOL3, SOU1, SPA2, SPC2, SPC3,
SPC34, SPC98, SPF1, SPO11, SPS20, SPT10, SPT20, SPT5, SPT6, SPT7, SRB1, SRD1, SRT1, SRV2, SSH1, SSK2, SSN6, SSO2, SSZ1, STB3, STE23, STE50, STP2, STT3, STT4,
STV1, SUB2, SUC1, SUN41, SUR2, SUR7, SUT1, SVF1, SWE1, SWI1, SWR1, SYS3, TAF14, TAF145, TAF19, TAF60, TAR1, TBF1, TCC1, TDH3, TEC1, TEM1, TEN1, TFC4, TGL99,
THI13, TIF3, TIM50, TIP41, TKL1, TLO34, TOM6, TOP1, TOS1, TOS4, TPD3, TPK1, TPK2, TPM2, TPO4, TPO5, TPT1, TRA1, TRK1, TRM1, TRR1, TRY3, TRY4, TSA1, TSA1B,
TSC2, TSM1, TUP1, TUS1, TVP18, TYE7, UAP1, UBP13, UCF1, UFE1, UGA11, UGA3, UGA32, UME6, URA1, USO1, USO5, USO6, UTP13, UTP20, UTP22, VAC8, VAM3, VAN1, VCX1,
VMA10, VMA11, VMA4, VMA8, VPH1, VPH2, VPS11, VPS13, VPS15, VPS17, VPS21, VPS24, VPS35, VPS36, VPS4, VPS41, VPS70, VRG4, VTC4, WAR1, WBP1, WHI3, WOR3, WOR4, WSC2,
WSC4, XOG1, YAF9, YCK2, YCP4, YEA4, YHM2, YKE2, YKT6, YMX6, YOX1, YPS7, YPT7, YPT72, YVC1, ZCF1, ZCF10, ZCF11, ZCF20, ZCF27, ZCF35, ZCF4, ZCF7, ZCF8, ZFU2,
ZNC1, ZSF1, ZWF1, tD(GUC)5, tE(UUC)1, tR(UCU)4

RNA-seq analysis - WT vs TF Deletion (indirect evidence; PMID 38980069). Strain SC5314. Condition: BPS: Cells were pre-cultured in liquid YPD (2% dextrose, 2% Bacto peptone, 1% yeast extract) rotating at 75 rpm at 30°C overnight. Cells were inoculated into 25 mL of pre-warmed (37°C) YPD + 500 µM BPS (bathophenanthrolinedisulfonate; iron chelator) at an initial OD600 of 0.2. Cultures were grown for 4 h with vigorous shaking (225 rpm) at 37°C, then harvested by vacuum filtration and immediately frozen at -80°C. Genes negatively regulated (1882):
AAP1, AAT21, AAT22, ABD1, ABZ1, ACB1, ACC1, ACH1, ACO2, ACP1, ACP12, ACS1, ACS2, ADE12, ADE13, ADE17, ADE2, ADE4, ADE6, ADE8, ADH4, ADK1, AFG3, VIP1, AGT1,
AHA1, AIP2, AKL1, ALA1, ALD5, ALD6, ALG9, ALI1, ALK2, ALK8, ALR1, ALT1, AMO1, AMO2, ANB1, AOX1, AOX2, APA2, APE2, APN1, APS3, ARC1, ARD, ARG1, ARG2,
ARG4, ARG5,6, ARG8, ARO1, ARO10, ARO2, ARO3, ARO4, ARO8, ARR3, ARV1, ARX1, ASH2, ASN1, ATF1, ATG1, ATG15, ATO10, ATO2, ATO6, ATP20, AUT7, BAS1, BAT21, BAT22,
BIO2, BIO32, BLM3, BMT6, BNA4, BRF1, BTA1, BTS1, BUD23, BUL1, BUL4, C1_00100C_A, C1_00200C_A, C1_00320W_A, C1_00330C_A, C1_00410C_A, ATG18, C1_00450C_A, C1_00460W_A, C1_00470C_A, C1_00510W_A, C1_00530C_A, C1_00570C_A, C1_00580W_A, C1_00630W_A,
C1_00700W_A, C1_00830W_A, C1_00970W_A, C1_01010W_A, C1_01040W_A, C1_01090C_A, C1_01180C_A, C1_01190C_A, C1_01220C_A, C1_01490W_A, C1_01530C_A, C1_01580W_A, C1_01620C_A, C1_01630W_A, C1_01680C_A, C1_01710W_A, C1_01750W_A, C1_01900C_A, C1_01910W_A, C1_02020W_A, C1_02030C_A, C1_02040C_A, C1_02290C_A, C1_02390W_A, C1_02430C_A,
C1_02490C_A, C1_02500W_A, C1_02650W_A, MNN43, C1_02730W_A, C1_02850W_A, C1_02890C_A, C1_02940C_A, C1_02950W_A, C1_03140W_A, C1_03260W_A, C1_03270W_A, C1_03280W_A, C1_03430W_A, C1_03510C_A, C1_03540C_A, C1_03660W_A, C1_03720C_A, C1_03750W_A, NUE2, C1_03940W_A, C1_03990W_A, IFD1, C1_04030W_A, C1_04160C_A,
C1_04370C_A, C1_04430C_A, C1_04440W_A, C1_04490W_A, C1_04590W_A, C1_04600C_A, C1_04800C_A, C1_04970W_A, C1_04980C_A, C1_05010C_A, C1_05100W_A, C1_05160C_A, C1_05180C_A, C1_05190C_A, C1_05210C_A, C1_05250W_A, C1_05270C_A, C1_05330C_A, C1_05370C_A, C1_05380C_A, C1_05440C_A, C1_05450W_A, C1_05480C_A, C1_05490C_A, C1_05520W_A,
C1_05650W_A, C1_05690C_A, C1_05750C_A, C1_05790W_A, C1_05800C_A, C1_05830W_A, C1_05950C_A, C1_05990C_A, QCR10, C1_06070W_A, C1_06120C_A, C1_06160W_A, C1_06200W_A, C1_06350W_A, C1_06360W_A, C1_06440C_A, C1_06510C_A, C1_06560W_A, C1_06630W_A, C1_06640C_A, C1_06660W_A, KIN28, C1_06750W_A, C1_06840C_A, C1_06860W_A,
C1_07150W_A, C1_07220W_A, C1_07260C_A, C1_07280C_A, C1_07390W_A, C1_07480C_A, C1_07490C_A, C1_07610C_A, C1_07630W_A, ECO1, C1_07850C_A, C1_07860W_A, C1_07920W_A, C1_08040W_A, NUO4, C1_08080C_A, C1_08240C_A, C1_08350C_A, C1_08470W_A, C1_08490W_A, C1_08520C_A, C1_08610C_A, C1_08630W_A, C1_08690W_A, C1_08780W_A,
C1_08820C_A, C1_08920W_A, C1_08930C_A, C1_09020W_A, C1_09210C_A, C1_09300C_A, C1_09440W_A, C1_09470C_A, C1_09520C_A, C1_09570W_A, RFA3, C1_09770W_A, C1_09780C_A, C1_09980C_A, C1_10060C_A, C1_10250C_A, C1_10280C_A, C1_10360C_A, C1_10470W_A, C1_10510W_A, C1_10560C_A, C1_10630C_A, C1_10730W_A, C1_10820C_A, C1_10840C_A,
C1_10880W_A, C1_11010C_A, C1_11050W_A, C1_11080W_A, C1_11100W_A, C1_11110C_A, C1_11120C_A, C1_11150W_A, C1_11290W_A, C1_11370C_A, C1_11530C_A, C1_11560C_A, C1_11580W_A, C1_11690W_A, C1_11740W_A, C1_11790W_A, C1_11860W_A, C1_11880W_A, C1_12060C_A, C1_12070C_A, POM1, C1_12150C_A, C1_12240C_A, C1_12250C_A, C1_12280C_A,
C1_12330W_A, C1_12470W_A, C1_12570C_A, C1_12610W_A, MMS2, C1_12680W_A, C1_12700W_A, C1_12710C_A, C1_12840W_A, C1_12910W_A, C1_12930C_A, C1_13010W_A, C1_13030C_A, C1_13060C_A, C1_13130C_A, C1_13180W_A, C1_13190W_A, ZMS1, C1_14030W_A, C1_14050C_A, C1_14090W_A, C1_14160W_A, C1_14170W_A, C1_14190C_A, C1_14270W_A,
C1_14310W_A, C1_14470W_A, C1_14480W_A, CIS301, HMA1, C2_00290W_A, C2_00350W_A, C2_00390C_A, C2_00400C_A, C2_00510W_A, C2_00600C_A, C2_00700W_A, C2_00750W_A, C2_00760C_A, C2_00770W_A, C2_00820W_A, C2_00880W_A, C2_00900W_A, C2_01030W_A, C2_01070W_A, C2_01160W_A, C2_01240C_A, C2_01250W_A, C2_01260W_A, RPN9,
C2_01450C_A, C2_01490C_A, C2_01500W_A, C2_01540W_A, C2_01630W_A, C2_01650W_A, C2_01660C_A, C2_01690W_A, C2_01740C_A, C2_01760C_A, C2_01920C_A, C2_01930C_A, C2_02020W_A, C2_02120W_A, C2_02130C_A, C2_02230C_A, C2_02270C_A, C2_02280W_A, C2_02310W_A, C2_02360C_A, C2_02410W_A, C2_02520W_A, C2_02550C_A, C2_02580W_A, C2_02650C_A,
C2_02710C_A, ECS3, C2_02750C_A, C2_02820C_A, C2_02910W_A, C2_02920W_A, C2_02930C_A, BNA31, C2_02960C_A, C2_03110W_A, C2_03150C_A, C2_03290W_A, C2_03420C_A, C2_03450W_A, C2_03460C_A, C2_03500W_A, C2_03530W_A, C2_03560C_A, C2_03630W_A, MNN42, C2_03700W_A, MNN41, C2_03950W_A, C2_03970W_A, C2_04000C_A,
C2_04110W_A, C2_04160W_A, C2_04170C_A, C2_04300C_A, C2_04500W_A, C2_04790C_A, C2_04820W_A, C2_04830W_A, C2_04850C_A, C2_04960C_A, C2_04990W_A, C2_05050C_A, C2_05080C_A, C2_05300C_A, C2_05510C_A, C2_05520W_A, C2_05560W_A, C2_05640W_A, C2_05750W_A, C2_05760C_A, C2_05840W_A, C2_05860C_A, C2_05900W_A, C2_05910W_A, C2_05960C_A,
C2_05980C_A, C2_06030W_A, C2_06040C_A, C2_06080C_A, PPX1, C2_06140C_A, C2_06160W_A, C2_06200C_A, C2_06230W_A, C2_06350C_A, C2_06520C_A, C2_06530W_A, C2_06710W_A, C2_06800C_A, C2_06890C_A, C2_06930C_A, C2_06950C_A, C2_06980W_A, C2_06990W_A, C2_07020C_A, C2_07030C_A, ZTA1, C2_07190C_A, C2_07220W_A, C2_07250C_A,
C2_07270W_A, C2_07280W_A, C2_07360W_A, C2_07410W_A, C2_07440C_A, NAM8, C2_07530C_A, C2_07540W_A, C2_07550W_A, C2_07580W_A, C2_07610C_A, C2_07630C_A, C2_07680W_A, C2_07690W_A, C2_07790C_A, C2_07800W_A, C2_07860W_A, C2_07870C_A, C2_07980W_A, C2_08060W_A, C2_08100W_A, C2_08200W_A, C2_08380C_A, C2_08420W_A, C2_08510W_A,
C2_08580W_A, C2_08650W_A, C2_08850C_A, FPK1, C2_08900W_A, C2_09030W_A, C2_09180W_A, PPR11, C2_09480W_A, C2_09500W_A, C2_09510C_A, C2_09550C_A, C2_09560C_A, C2_09570C_A, C2_09630C_A, C2_09670C_A, COE1, C2_09810C_A, C2_09830C_A, C2_09860C_A, C2_09870W_A, C2_09920W_A, C2_09930W_A, C2_09980W_A, C2_10000C_A,
C2_10160W_A, C2_10170C_A, C2_10330C_A, C2_10630W_A, C2_10670W_A, C2_10740C_A, C2_10830W_A, C2_10850C_A, C3_00050C_A, C3_00360W_A, C3_00390W_A, C3_00440W_A, C3_00520W_A, C3_00830C_A, C3_00840C_A, NDU1, C3_00990C_A, C3_01090W_A, C3_01120W_A, C3_01130C_A, C3_01170W_A, C3_01310W_A, C3_01340W_A, C3_01420C_A, C3_01520C_A,
C3_01540W_A, C3_01560W_A, C3_01570W_A, C3_01610W_A, C3_01640C_A, SCM3, C3_01780C_A, C3_01850W_A, C3_01900C_A, C3_02010C_A, C3_02030W_A, C3_02060W_A, C3_02090C_A, C3_02180C_A, C3_02190C_A, C3_02270W_A, C3_02290W_A, C3_02390W_A, C3_02750W_A, C3_02760C_A, C3_02850C_A, C3_02900W_A, C3_02910W_A, C3_02920W_A, C3_02930W_A,
WSS1, C3_02980C_A, C3_02990C_A, C3_03150W_A, C3_03190C_A, C3_03200C_A, C3_03210W_A, C3_03330C_A, C3_03340C_A, C3_03440C_A, C3_03460C_A, C3_03470W_A, C3_03540W_A, C3_03560W_A, PHB12, C3_03770C_A, C3_03780W_A, C3_03820C_A, C3_03830W_A, C3_03860W_A, C3_04040W_A, QCR6, C3_04150W_A, C3_04170W_A, C3_04210W_A,
C3_04310C_A, C3_04330C_A, C3_04370C_A, C3_04440C_A, C3_04460W_A, C3_04620C_A, C3_04700W_A, C3_04740C_A, C3_04750W_A, C3_04800C_A, C3_04810C_A, C3_04870W_A, C3_04920C_A, C3_05010C_A, C3_05020W_A, C3_05140C_A, C3_05280C_A, C3_05290C_A, C3_05440C_A, C3_05640W_A, C3_05660C_A, C3_05760W_A, C3_05850W_A, C3_05900W_A, C3_06040W_A,
C3_06050C_A, C3_06240C_A, C3_06260C_A, C3_06270C_A, C3_06370C_A, C3_06400C_A, C3_06490W_A, C3_06530W_A, C3_06540C_A, C3_06600C_A, C3_06610W_A, C3_06630W_A, C3_06640W_A, C3_06800C_A, C3_06810W_A, C3_06860C_A, C3_06920W_A, C3_06950W_A, C3_07170C_A, C3_07380W_A, C3_07390C_A, C3_07400W_A, C3_07430W_A, C3_07550C_A, C3_07580W_A,
C3_07590W_A, RAD4, C3_07760C_A, C3_07770C_A, C3_07900C_A, C3_07940W_A, C4_00030C_A, C4_00060W_A, C4_00080C_A, C4_00100C_A, C4_00210W_A, C4_00250W_A, C4_00290C_A, C4_00330C_A, C4_00390W_A, C4_00490W_A, MMM1, C4_00640W_A, C4_00660W_A, C4_00690C_A, C4_00700C_A, C4_00710W_A, C4_00730C_A, C4_00740W_A, C4_00850C_A,
C4_00860C_A, C4_00880W_A, C4_01140C_A, C4_01240C_A, C4_01300W_A, C4_01340W_A, C4_01760W_A, C4_01800W_A, C4_01820C_A, C4_01840C_A, C4_01930C_A, C4_01970W_A, C4_02040W_A, C4_02090C_A, C4_02110W_A, C4_02150C_A, C4_02170C_A, C4_02200C_A, C4_02210W_A, C4_02340W_A, PRE7, SLX4, CAC1, C4_02660W_A, C4_02740W_A,
C4_02780W_A, C4_02820W_A, C4_02850W_A, C4_02860W_A, C4_02880C_A, C4_02930W_A, MGM1, DNF3, C4_03160C_A, C4_03200C_A, C4_03310C_A, C4_03370C_A, C4_03400W_A, C4_03410W_A, C4_03460C_A, C4_03530W_A, C4_03690C_A, C4_03710C_A, C4_03720C_A, C4_03750C_A, C4_03780C_A, C4_03810W_A, C4_03880W_A, C4_03950C_A, C4_04120C_A,
C4_04130W_A, C4_04160W_A, C4_04300C_A, C4_04330C_A, C4_04350W_A, C4_04360W_A, C4_04520W_A, OMA1, C4_04560C_A, C4_04600C_A, C4_04660C_A, C4_04670C_A, C4_04720W_A, C4_04750W_A, C4_04820C_A, C4_04970C_A, C4_05000W_A, C4_05010W_A, C4_05260W_A, C4_05390W_A, C4_05630W_A, C4_05640C_A, C4_05730W_A, C4_05820W_A, C4_05850C_A,
C4_05870C_A, C4_05970W_A, REV1, C4_06150C_A, C4_06180C_A, C4_06360C_A, C4_06430C_A, C4_06470W_A, C4_06670W_A, C4_06690C_A, C4_06710W_A, C4_06790W_A, C4_06850C_A, SEM1, C4_06910W_A, C4_06940C_A, C4_07040W_A, C4_07060W_A, C4_07140W_A, C4_07200C_A, C4_07210W_A, C4_07220C_A, C5_00030W_A, C5_00040C_A, C5_00080C_A,
C5_00130C_A, C5_00150C_A, C5_00160W_A, C5_00250C_A, C5_00260W_A, C5_00310C_A, C5_00320W_A, C5_00330C_A, C5_00350C_A, C5_00550C_A, C5_00600C_A, C5_00750C_A, C5_00820W_A, C5_00850C_A, SET5, C5_01000C_A, C5_01050C_A, C5_01070C_A, C5_01090C_A, PPR4, C5_01190W_A, C5_01490C_A, C5_01530C_A, C5_01890W_A, RIB2,
C5_01960C_A, C5_01980C_A, C5_02020C_A, C5_02040W_A, DOP1, C5_02070C_A, C5_02140C_A, C5_02210W_A, C5_02220C_A, SRG1, C5_02410C_A, C5_02480W_A, C5_02590C_A, C5_02690W_A, C5_02830W_A, C5_02920W_A, C5_02990W_A, C5_03030W_A, C5_03040W_A, RUT1, C5_03150W_A, C5_03290C_A, C5_03410C_A, C5_03470C_A, C5_03530C_A,
C5_03640W_A, C5_03700C_A, C5_03770C_A, C5_03780C_A, C5_03850W_A, C5_03870C_A, C5_03880C_A, C5_03980W_A, C5_04030W_A, C5_04260W_A, C5_04300C_A, C5_04310W_A, C5_04320C_A, C5_04350C_A, C5_04360C_A, C5_04530W_A, C5_04620C_A, C5_04720C_A, C5_04770W_A, C5_04790C_A, C5_04870W_A, C5_04920C_A, C5_04950C_A, C5_04980W_A, C5_05010W_A,
C5_05140W_A, COR1, C5_05250C_A, PSY4, C5_05350W_A, C5_05440C_A, C6_00180C_A, C6_00190W_A, NUO3, C6_00210W_A, OCT1, C6_00360C_A, C6_00390W_A, C6_00430C_A, C6_00500C_A, C6_00540W_A, C6_00550W_A, C6_00680C_A, C6_00770C_A, GPX31, C6_00900C_A, AIP5, C6_00920W_A, C6_00980C_A, C6_01130W_A,
C6_01400W_A, C6_01620W_A, GBU1, C6_01870C_A, C6_01960W_A, C6_01980C_A, C6_02230W_A, C6_02250W_A, C6_02290C_A, C6_02370C_A, C6_02380W_A, C6_02410W_A, C6_02460C_A, C6_02740W_A, C6_02810C_A, C6_02880W_A, C6_02980C_A, C6_03110C_A, C6_03280W_A, C6_03300C_A, C6_03310W_A, C6_03320W_A, C6_03330C_A, C6_03440W_A, C6_03530C_A,
C6_03540W_A, C6_03620C_A, C6_03730C_A, C6_03740W_A, C6_03780C_A, C6_03960W_A, C6_04180W_A, C6_04230W_A, C6_04250W_A, C6_04440C_A, C6_04450W_A, C6_04510C_A, C6_04530C_A, C6_04550C_A, C7_00120W_A, C7_00130W_A, C7_00200W_A, C7_00220W_A, C7_00240W_A, C7_00340C_A, C7_00600C_A, C7_00770W_A, C7_01020C_A, C7_01040C_A, C7_01150W_A,
C7_01160C_A, C7_01170C_A, C7_01190W_A, C7_01270C_A, C7_01350C_A, C7_01430C_A, COE2, C7_01600W_A, C7_01610W_A, C7_01650W_A, C7_01700W_A, C7_01880C_A, C7_02010C_A, C7_02090C_A, C7_02100W_A, C7_02120C_A, C7_02170C_A, C7_02460C_A, C7_02480W_A, C7_02610C_A, C7_02920W_A, C7_02930C_A, C7_03000C_A, C7_03030W_A, C7_03240W_A,
C7_03270W_A, C7_03310W_A, C7_03350C_A, C7_03380W_A, C7_03460W_A, C7_03640C_A, C7_03650W_A, C7_03680W_A, C7_03730C_A, C7_03780C_A, C7_03860W_A, C7_03880C_A, C7_03890C_A, C7_03990C_A, C7_04000W_A, SSQ1, C7_04070C_A, C7_04080C_A, C7_04090C_A, C7_04150W_A, C7_04160W_A, C7_04170W_A, C7_04240C_A, C7_04260W_A, C7_04310C_A,
C7_04340C_A, CAC2, CAM1-1, CAN2, CAR1, CAR2, CAS1, CAT1, CAT2, CAT8, CCC1, CCP1, CCS1, CCT3, CCT8, CDC15, CDC20, CDC21, CDC46, CDC48, CDC53, CDC55, CDC6, CDC60, CDC7,
CDG1, CDR11, CDS1, CEF3, CEK2, CEM1, CGR1, CHA1, CHK1, CHO1, CHS3, CIP1, CIT1, CLN3, CMK1, CNS1, COQ4, COQ5, COQ6, COX11, COX13, COX15, COX17, COX19, COX4,
COX5, COX6, COX7, COX8, COX9, CPA1, CRC1, CRG1, CRP1, CRZ2, CR_00010C_A, CR_00060C_A, CR_00090C_A, CR_00110W_A, CR_00220W_A, CR_00270C_A, CR_00280C_A, CR_00290W_A, CR_00370W_A, CR_00470W_A, CR_00490W_A, CR_00570W_A, CR_00650W_A, CAB3, TAF10,
CR_01300W_A, CR_01370C_A, CR_01440C_A, CR_01550C_A, CR_01600C_A, CR_02060W_A, CR_02100C_A, CR_02260C_A, CR_02300C_A, CR_02430C_A, CR_02440W_A, CR_02550C_A, CR_02570C_A, CR_02620C_A, CR_02880W_A, CR_02940C_A, MRP21, CR_02970C_A, DOM34, CR_03080C_A, CR_03110W_A, CR_03120W_A, CR_03230W_A, CR_03250C_A, CR_03300C_A,
CR_03350C_A, CR_03400W_A, CR_03440W_A, CR_03470W_A, CR_03480W_A, CR_03520C_A, CR_03530W_A, CR_03560W_A, CR_03590C_A, CR_03640C_A, CR_03660C_A, CR_03740C_A, CR_03860C_A, CR_03870W_A, CR_04120C_A, CR_04140W_A, CR_04150W_A, CR_04160C_A, CR_04170W_A, CR_04230W_A, CR_04240C_A, RON1, CR_04280C_A, CR_04300W_A, CR_04350C_A,
CR_04460C_A, CR_04500C_A, CR_04560C_A, CR_04580W_A, CR_04680C_A, CR_04750W_A, CR_04820W_A, CR_04870C_A, CR_04880W_A, CR_04920W_A, CIS305, CR_05150W_A, CIS304, CR_05200C_A, CR_05360C_A, CR_05440W_A, CR_05450C_A, CR_05480W_A, CR_05500C_A, CR_05550C_A, CR_05560W_A, CR_05580C_A, MDM36, CR_05860W_A, CR_05910W_A,
CR_06030C_A, CR_06040W_A, CR_06090W_A, CR_06290C_A, CR_06530W_A, YBH3, CR_06580W_A, CR_06650C_A, CR_06770C_A, CR_06870C_A, CR_07020W_A, CR_07080W_A, CR_07170W_A, CR_07190W_A, CR_07200W_A, CR_07300W_A, CR_07310W_A, CR_07320C_A, CR_07480W_A, CR_07570W_A, FUN30, CR_07740W_A, CR_07760W_A, CR_07820W_A, CR_07910C_A,
CR_08000C_A, CR_08050C_A, CR_08130W_A, CR_08190W_A, CR_08200C_A, CR_08300C_A, CR_08330W_A, CR_08350W_A, CR_08400C_A, CR_08420W_A, CR_08430W_A, CR_08500W_A, CR_08520C_A, CR_08610W_A, CR_08640C_A, CR_08670C_A, CR_08680C_A, CR_08830W_A, CR_08880C_A, CR_09010C_A, CR_09100C_A, CR_09310W_A, CR_09350C_A, STU2, CR_09560C_A,
CR_09610C_A, CR_09620C_A, CR_09670C_A, CR_09800C_A, CR_09830W_A, CR_09930W_A, CR_09940W_A, CR_10000C_A, CR_10140W_A, CR_10170C_A, CR_10180W_A, CR_10230W_A, CR_10280W_A, CR_10310W_A, CR_10400W_A, CR_10420W_A, CR_10440W_A, CR_10530W_A, CR_10610C_A, CR_10640W_A, CR_10760C_A, CR_10810C_A, CR_10830C_A, CSH1, CSM3,
CSO99, CSP2, CST5, CTA1, CTA4, CTA6, CTF18, CTF8, CTN1, CUP2, CWH8, CYB2, CYB5, CYC1, CYC3, CYM1, CYP1, CYP5, CYT1, CYT2, DAC1, DAK2, DAL8, DAO2, DAP1,
DBP5, DCC1, DCG1, DCR1, DDC1, DDI1, DEM1, DIP5, DLD1, DNA2, DNM1, DOA1, DOT4, DPB2, DPB4, DQD1, DRG1, DTD2, DUG3, DUN1, DUR35, DUS4, DUT1, EBP1, ECM15,
ECM17, ECM29, ECM38, ECM42, EFH1, EGD2, ELC1, ELP3, ERG1, ERG10, ERG11, ERG25, ERG251, ERG5, ERG6, ERG8, ERV1, EST3, ETR1, FAA2-1, FAA2-3, FAA21, FAB1, FAD2, FAD3,
FAS1, FAS2, FBA1, FCA1, FCY23, FDH3, FESUR1, FET33, FGR3, FGR38, FGR46, FGR51, FMA1, FMO1, FRP3, FRS1, FUM11, FUN12, FUR1, FUS1, FZO1, GAP1, GAP6, GCD11, GCD6,
GCD7, GCN20, GCN3, GCN4, GCN5, GCS1, GCV1, GCV2, GCV3, GCY1, GDA1, GEF2, GIM5, GIN1, GLN3, GLO1, GLO2, GLR1, GLT1, GLY1, GNP1, GOA1, GOR1, GPI2, GPI7,
GRE2, GRP2, GRS1, GSH2, GST1, GST2, GST3, GTT11, GTT12, GTT13, GUA1, GUS1, GUT1, GWT1, GYP7, GZF3, HAK1, HAL21, HAL22, HAL9, HAM1, HAP31, HAP41, HAP42, HAT2,
HBR1, HBR2, HBR3, HCH1, HEM1, HEM13, HEM15, HEM2, HEM4, HEX3, HFL1, HGH1, HHT1, HIP1, HIS3, HIS4, HIS5, HIS7, HMG1, HMT1, HNM1, HNT1, HNT2, HOL2, HOM2,
HOM3, HOS1, HOS3, HPT1, HRK1, HRT1, HSP104, HSP21, HSP30, HSP60, HSP70, HSP78, HSP90, HST6, HWP2, HXK1, HYM1, HYS2, HYU1, ICL1, IDI1, IDP1, IDP2, IFA21, IFA4,
IFD6, IFF6, IFF8, IFG3, IFI3, IFM1, IFR1, ILS1, ILV1, ILV2, ILV3, ILV5, IME2, IMG2, IMH3, IML2, IMP1, IMP2, IMP4, INO4, IPK2, IPP1, IRR1, ISA2, IST1,
ITS1, ITS2, KGD1, KGD2, KRS1, KSP1, KSR1, LAB5, LAP41, LAT1, LCB2, LCB4, LEU1, LEU2, LEU3, LEU4, LEU42, LEU5, LHP1, LIG1, LIP3, LIP4, LIP7, LKH1, LPD1,
LPG20, LYS1, LYS12, LYS2, LYS21, LYS22, LYS4, LYS9, MAK16, MAK32, MAM33, MAS1, MAS2, MBF1, MCI4, MCR1, MCU1, MDH1-3, MDJ1, MDJ2, MDR1, MDS3, MEC1, MEC3, MED1,
MED20, MEF2, MEP1, MET1, MET10, MET14, MET16, MET2, MET28, MET3, MET6, MEU1, MGE1, MGM101, MIA40, MIH1, MIR1, MIS11, MIS12, MKC1, MLH1, MLS1, MLT1, MMD1, MMS21,
MMS22, MNN1, MNN14, MNN15, MNN2, MNN21, MNN22, MNN45, MOB1, MOB2, MOH1, MPH1, C5_01700W_A, MRF1, MRP17, MRP2, MRP20, MRP7, MRPL10, MRPL19, MRPL27, MRPL3, MRPL33, MRPL37, MRPL40,
MRPL6, MRPL8, MRPS9, MRS7, MRV2, MSF1, MSH2, MSI3, MSK1, MSM1, MSO1, MSS116, MSS51, MST1, MSW1, MTG1, MTG2, MTLA1, MTO1, MUQ1, MVB12, NAG1, NAG3, NAM2, NAP1,
NAR1, NAT5, NCE103, NDH51, NIK1, NIP100, NIT3, NMA111, NMD3, NOG2, NPL3, NPL4, NPR1, NRG1, NTG1, NUC2, NUO2, NUP, OCA1, OFR1, OGG1, OLE1, OPI3, OPT4, OPT5,
OPT8, ORC4, ORM1, OSM2, OYE2, OYE22, OYE23, OYE32, PAM16, PAM18, PAN6, PCD1, PCL5, PDA1, PDB1, PDC2, PDE2, PDS5, PDX1, PDX3, PEP7, PET100, PET9, PEX12, PEX19,
PEX2, PEX4, PEX5, PEX7, PFK2, PFY1, PGA13, PGA14, PGA19, PGA22, PGA28, PGA30, PGA45, PGA5, PGA53, PGA60, PHA2, PHB1, PHB2, PHHB, PHO113, PHO13, PHO85, PHR3, PIF1,
PIKA, PIM1, PLB1, PMS1, PNC1, PNP1, POB3, POL1, POL2, POL3, POL30, POL32, POP3, POT1-2, PPE1, PPH3, PPR1, PPT2, PR26, PRE10, PRE2, PRE3, PRE5, PRE6, PRE8,
PRE9, PRM1, PRM9, PRN1, PRN2, PRN3, PRN4, PRO2, PRO3, PRR2, PRS, PRS1, PRT1, PSA2, PSF1, PSF3, PSO2, PTC4, PTC5, PTC7, PTK2, PTP2, PTR2, PUP1, PUP2,
PUT3, PXA2, PYC2, QCR2, QCR7, QCR8, QCR9, QDR1, QDR2, QDR3, RAD1, RAD10, RAD14, RAD16, RAD18, RAD2, RAD3, RAD32, RAD50, RAD51, RAD52, RAD53, RAD54, RAD57, RAD59,
RAD6, RAD7, RBD1, RBK1, RBR2, RFC3, RCL1, RDH54, RER2, REX2, RFA1, RFA2, RFC1, RFC2, RFC4, RFC5, RGA2, RGD3, RHD2, RHR2, RIA1, RIP1, RME1, RNR22, RNR3,
RPA135, RPC31, RPC53, RPL10, RPL12, RPL40B, RPM2, RPN10, RPN2, RPN3, RPN4, RPN5, RPN6, RPN7, RPN8, RPO26, RPS18, RPS26A, RPS27, RPS27A, RPS5, RPT1, RPT2, RPT4, RPT6,
RRP15, RSM22, RSN1, RTT109, SAC7, SAH1, SAM4, SAP3, SAS2, SBA1, SCL1, SCO1, SCP1, SCS7, SCW4, SDH1, SDH12, SDH2, SDH4, SEC13, SER1, SER33, SET3, SFI1, SGS1,
SGT1, SGT2, SHM1, SHM2, SHP1, SHY1, SIM1, SIT4, SKP1, SLD1, SLP2, SMC1, SMC2, SMC3, SMC6, SMD2, SMP2, SMT3, SNO1, SNQ2, SNT1, SNZ1, SOD1, SOK1, SOL1,
SPL1, SPO1, SPO72, SPO75, SPR1, SRR1, SSA2, SSB1, SSC1, SSD1, SSP96, SST2, SSU1, STB5, STE13, STF2, STP4, STR2, SUI1, SUI2, SUI3, SUL2, SWI4, SYG1, SYS1,
TAL1, TAZ1, TEF4, TERT, TES1, TES15, THI20, THI4, THI6, THR1, THR4, TIF, TIF5, TIM10, TIM13, TIM17, TIM21, TIM23, TIM44, TIM54, TIM8, TIM9, TIP120, TLO11, TLO4,
TLO8, TNA1, TOM22, TOM40, TOM7, TOM70, TOP2, TPI1, TPO2, TPS1, TPS3, TRM2, TRP2, TRP3, TRP4, TRP5, TRP99, TSR1, TTR1, TUB1, TUF1, TYR1, UBA1, UBA4, UBC4,
UBP6, UGA1, UGA2, UGA33, UGA4, UGP1, UPC2, URA2, URA3, URA4, URA5, URA7, UTP8, UTP9, UTR2, VAS1, VID27, VPS20, VPS22, VPS27, VPS53, VRP1, WH11, WOR1, WOR2,
WSC1, XYL2, YAH1, YBL053, YBP1, YCF1, YCS4, YDJ1, YFH1, YHB1, YHM1, YIM1, YKU80, YMC1, YME1, YML6, YNK1, YOR1, YPT1, YPT31, YPT52, YPT53, ZCF16, ZCF17, ZCF2,
ZCF22, ZCF26, ZCF29, ZCF3, ZCF38, ZCF39, ZCF5

RNA-seq analysis - WT vs TF Deletion (indirect evidence; PMID 40183578). Strain SN250. Condition: Fe-starvation: Fe-depleted yeast nitrogen base (YNB) medium; cells seeded at OD600 = 0.001; grown 48 h at 30 degrees C, 200 RPM (12-13 doublings). Genes positively regulated (2153):
AAF1, AAP1, ABC1, ABD1, ABG1, ABP2, ACC1, ACE2, ACP12, ADA2, ADAEC, ADE2, ADE4, ADH2, ADH3, ADP1, ADR1, AFG1, AFG3, AFT2, AGE1, AGE2, AGO1, AGP2, AGP3,
AHR1, AKL1, ALG11, ALG7, ALK2, ALS1, ALS2, ALS4, ALS9, AMO1, ANP1, AOX1, APG7, APL4, APL5, APN1, APN2, APR1, APS3, ARC18, ARF3, ARG11, ARG2, ARG3, ARG5,6,
ARG8, ARG81, ARO10, ARR3, ARV1, ASC1, ASE1, ASG1, ASM3, ASN1, ASR1, ASR2, ASR3, ATG9, ATM1, ATO10, ATP20, ATP3, ATS1, AUR1, AVT1, AXL2, AYR2, BAS1, BCK1,
BDF1, BEM2, BEM3, BFA1, BGL22, BIO32, BLM3, BMS1, BMT1, BMT3, BMT4, BNI1, BNI4, BNR1, BOI2, BRE1, BRF1, BUD14, BUD16, BUD2, BUD23, BUD31, BUD5, BUR2, C1_00190C_A,
C1_00310W_A, C1_00410C_A, ATG18, C1_00660C_A, C1_00700W_A, C1_00810W_A, GEM1, C1_00980W_A, C1_01040W_A, KRP1, C1_01160C_A, C1_01290C_A, C1_01340C_A, C1_01360C_A, HOT1, C1_01400C_A, C1_01470W_A, C1_01490W_A, C1_01590C_A, C1_01610C_A, C1_01620C_A, C1_01630W_A, C1_01720C_A, C1_01750W_A, NRI2,
C1_01820C_A, C1_01850C_A, C1_01860W_A, C1_01930W_A, C1_02090C_A, C1_02160W_A, C1_02240W_A, C1_02310C_A, C1_02320C_A, C1_02330C_A, C1_02370C_A, C1_02380C_A, C1_02390W_A, C1_02450C_A, C1_02470W_A, MNN44, C1_02690C_A, C1_02720W_A, C1_02740C_A, RSC2, C1_02760W_A, C1_02890C_A, C1_02900C_A, C1_02960C_A, C1_02970W_A,
C1_03040W_A, C1_03050W_A, C1_03150C_A, C1_03170C_A, C1_03240W_A, C1_03280W_A, C1_03360W_A, C1_03370W_A, C1_03400W_A, C1_03430W_A, C1_03440C_A, C1_03490W_A, C1_03620C_A, C1_03630W_A, C1_03660W_A, C1_03830C_A, C1_03910C_A, C1_03920C_A, NUE2, C1_03940W_A, C1_03950C_A, C1_03960C_A, C1_03990W_A, C1_04040C_A, C1_04110W_A,
C1_04180W_A, BST1, C1_04200C_A, C1_04220C_A, RPN13, C1_04350C_A, C1_04530C_A, C1_04560W_A, C1_04590W_A, C1_04620W_A, NEO1, C1_04640W_A, C1_04710C_A, C1_04820C_A, C1_04840C_A, C1_04850C_A, C1_04860W_A, C1_04940C_A, C1_04990C_A, C1_05010C_A, C1_05190C_A, C1_05200C_A, C1_05210C_A, C1_05220C_A, C1_05280W_A,
C1_05330C_A, C1_05360C_A, C1_05380C_A, C1_05390C_A, C1_05420W_A, C1_05660C_A, C1_05720W_A, C1_05750C_A, C1_05790W_A, C1_05800C_A, C1_05930C_A, C1_05950C_A, C1_05980W_A, SKY1, C1_06250W_A, C1_06270W_A, C1_06320W_A, C1_06350W_A, C1_06360W_A, C1_06410W_A, C1_06420C_A, C1_06430C_A, C1_06440C_A, C1_06470W_A, C1_06590C_A,
C1_06600W_A, C1_06750W_A, C1_06870C_A, C1_06890C_A, C1_06910C_A, C1_06920C_A, C1_07050C_A, C1_07060C_A, C1_07090C_A, C1_07130C_A, C1_07390W_A, C1_07570C_A, C1_07640C_A, C1_07660W_A, C1_07920W_A, C1_07950C_A, C1_08110W_A, SFH1, OSH2, C1_08340C_A, C1_08390C_A, C1_08530W_A, C1_08630W_A, PRP11, C1_08700W_A,
C1_08710W_A, C1_08730W_A, C1_08770W_A, C1_08860C_A, C1_08890C_A, C1_08900W_A, PPR13, C1_08930C_A, C1_09020W_A, C1_09060C_A, C1_09070W_A, C1_09110W_A, C1_09280W_A, C1_09310C_A, C1_09330W_A, C1_09340C_A, C1_09350W_A, EFR3, C1_09390W_A, C1_09430W_A, C1_09540W_A, C1_09570W_A, C1_09710C_A, C1_09750W_A, C1_09790C_A,
C1_10120C_A, C1_10140C_A, C1_10230C_A, C1_10250C_A, C1_10320W_A, C1_10330C_A, C1_10340W_A, C1_10420C_A, C1_10440W_A, C1_10470W_A, C1_10570C_A, TCB1, C1_10730W_A, C1_10840C_A, C1_10850W_A, C1_10880W_A, C1_10910C_A, C1_10950C_A, C1_11000C_A, C1_11010C_A, C1_11020W_A, C1_11090C_A, C1_11140W_A, C1_11150W_A, C1_11280W_A,
C1_11430W_A, C1_11690W_A, C1_11770C_A, C1_11880W_A, C1_11890W_A, C1_11940C_A, C1_11970C_A, POM1, C1_12140W_A, C1_12150C_A, C1_12250C_A, C1_12280C_A, C1_12350W_A, C1_12370W_A, C1_12670C_A, C1_12680W_A, C1_12710C_A, C1_12750C_A, C1_12760W_A, C1_12800W_A, RIB7, C1_12820C_A, C1_12870C_A, C1_12900W_A, C1_12950W_A,
C1_13010W_A, C1_13030C_A, C1_13060C_A, C1_13240W_A, C1_13250W_A, C1_13260W_A, C1_13270W_A, C1_13280C_A, C1_13290W_A, CGA1, C1_13330C_A, C1_13370W_A, C1_13380W_A, C1_13390W_A, C1_13430C_A, C1_13560W_A, C1_13590W_A, C1_13720W_A, C1_13770C_A, C1_13820C_A, SMF13, ZMS1, C1_14050C_A, C1_14060W_A, C1_14180W_A,
RSC8, AEP3, C1_14450C_A, C1_14470W_A, C1_14530W_A, C1_14630C_A, C2_00090W_A, HMA1, PRP18, C2_00270C_A, C2_00280C_A, C2_00360C_A, C2_00410C_A, C2_00550W_A, RSC58, C2_00590W_A, C2_00620C_A, C2_00640W_A, C2_00690W_A, C2_00700W_A, C2_00730C_A, C2_00750W_A, C2_00810C_A, C2_00820W_A, RSC4,
C2_00840W_A, C2_00860C_A, C2_00870W_A, C2_01040W_A, C2_01160W_A, C2_01230W_A, RPN9, NRI1, ENT2, C2_01440C_A, C2_01450C_A, C2_01510C_A, C2_01680C_A, C2_01760C_A, C2_01820C_A, C2_01870C_A, C2_01900C_A, C2_01920C_A, C2_02020W_A, C2_02040W_A, C2_02050C_A, C2_02110C_A, C2_02150C_A, C2_02170W_A, C2_02190C_A,
C2_02260W_A, C2_02410W_A, C2_02420C_A, VAM6, C2_02490C_A, C2_02520W_A, C2_02550C_A, SDH8, C2_02710C_A, ECS3, C2_02800W_A, C2_02820C_A, C2_02960C_A, C2_03130W_A, C2_03140C_A, C2_03210W_A, C2_03290W_A, C2_03340W_A, C2_03450W_A, C2_03500W_A, C2_03550C_A, MNN42, C2_03700W_A, MNN41, C2_03760C_A,
C2_03780C_A, C2_03830W_A, C2_03900C_A, C2_03910C_A, C2_04080W_A, C2_04100W_A, C2_04120C_A, C2_04130W_A, C2_04180C_A, RIM111, C2_04320W_A, CWR1, TIF33, C2_04400W_A, C2_04480W_A, C2_04490W_A, C2_04500W_A, C2_04520C_A, C2_04570W_A, C2_04620W_A, C2_04730W_A, C2_04770W_A, C2_04780W_A, C2_04790C_A, C2_04820W_A,
